One subsystem of iCstr1197FB23 (BioModels MODEL2304270003), a genome-scale metabolic model of Corynebacterium striatum: 10 reactions and 10 genes.

reaction | equation | compartment | EC | gene rule | PMID
L-aminoadipate-semialdehyde dehydrogenase (NADH) | L 2 Aminoadipate 6 semialdehyde + H2O + NAD+ -> L 2 Aminoadipate + 2 H+ + NADH | default | 1.2.1.31 | I6J27_12855 | -
2 aminoadipate transaminase | 2 Oxoadipate + L-Glutamate <-> L 2 Aminoadipate + 2-Oxoglutarate | default | 2.6.1.39 | I6J27_02120 | -
5-aminopentanoate:2-oxoglutarate aminotransferase | 5-Aminopentanoate + 2-Oxoglutarate <-> L-Glutamate + 5-Oxopentanoate | default | 2.6.1.48 | - | -
Glutarate-semialdehyde:NAD+ oxidoreductase | H2O + NAD+ + 5-Oxopentanoate <-> Glutarate + 2 H+ + NADH | default | 1.2.1.20 | I6J27_12765 or I6J27_03485 | -
Glutaryl-CoA synthetase | ATP + CoA + Glutarate -> ADP + Glutaryl-CoA mitochondria + Phosphate | default | 6.2.1.6 | - | -
Acetyl-CoA C-acetyltransferase | 2 Acetyl-CoA <-> Acetoacetyl-CoA + CoA | default | 2.3.1.9 | I6J27_13075 or I6J27_03700 | -
3-hydroxyacyl-CoA dehydrogenase (acetoacetyl-CoA) | Acetoacetyl-CoA + H+ + NADH <-> (S)-3-Hydroxybutanoyl-CoA + NAD+ | default | 1.1.1.35 | I6J27_03690 | -
3-hydroxyacyl-CoA dehydratase (3-hydroxybutanoyl-CoA) | (S)-3-Hydroxybutanoyl-CoA <-> Crotonoyl-CoA + H2O | default | 4.2.1.150, 4.2.1.17, 4.2.1.55 | I6J27_03695 or I6J27_03705 | -
3-hydroxyacyl-CoA dehydrogenase (acetoacetyl-CoA) | (S)-3-Hydroxybutanoyl-CoA + NAD+ -> Acetoacetyl-CoA + H+ + NADH | default | 1.1.1.35 | I6J27_03690 | -
Lysine decarboxylase | H+ + L-Lysine -> 1,5-Diaminopentane + CO2 | default | 4.1.1.18 | I6J27_11075 | -

Subsystem: Lysine degradation